Pancreatic Beta-cell oxidative stressInsulin secretion in Beta-cells is coupled to glucose metabolism, leading to subsequent increase in the ATP-to-ADP ratio
Oxidative Stress, Intrauterine Growth Restriction, and Developmental Programming of Type 2 Diabetes. Cetewayo S. Rashid, et al. Physiology (Bethesda). 2018 Sep 1;33(5):348-359. PMC6230552, F1

Pancreatic β-cell oxidative stressInsulin secretion in β-cells is coupled to glucose metabolism, leading to subsequent increase in the ATP-to-ADP ratio. Mitochondria are pivotal for producing ATP required for nutrient-induced insulin secretion. ATP binds and closes the ATP-sensitive K+ (KATP) channels. This depolarizes the plasma membrane, opening voltage-gated Ca+2 channels with the influx of Ca+2 stimulating secretion of insulin. NOX activation also contributes to insulin secretion, although the mechanism is unclear. These events observed in GSIS are depicted with black lines, and mechanisms by which oxidative stress is generated and contributes to altered GSIS are depicted with red lines and red Xs. ROS can damage mitochondrial components, including mtDNA and protein, which could result in reduced mitochondrial ATP production and increase mitochondrial-derived ROS. ROS consequently activates redox-responsive signaling pathway JNK, leading to nuclear exclusion of PDX-1, whereas activation of redox-regulated NF-κB upregulates pro-oxidant enzymes NOX-2 and iNOS. Both NF-κB and NRF2 increase gene expression of antioxidant defense genes. GSIS, glucose-stimulated insulin secretion; ROS, reactive oxygen species; TCA, tri-carboxylic acid cycle; Cyt C, cytochrome C; ATP, adenosine triphosphate; Glut2, glucose transporter type 2; NOX, NADPH oxidase; iNOS, inducible nitric oxide synthase; PDX-1, pancreatic and duodenal homeobox 1; JNK, c-Jun NH2-terminal kinase; NRF2, nuclear factor (erythroid-derived 2)-like 2; NF-κB, nuclear factor kappa light-chain-enhancer of activated B cells.
